# Straboviridae HNH endonuclease
KEGG ortholog K27648

[Functional classification]
* KEGG Orthology (KO) > Not Included in Pathway or Brite > Unclassified: genetic information processing > Viral proteins
